RHEA:39451: (3R)-hydroxy-(8Z,11Z,14Z,17Z)-eicosatetraenoyl-CoA = (2E,8Z,11Z,14Z,17Z)-eicosapentaenoyl-CoA + H2O

Participants:
- (3R)-hydroxy-(8Z,11Z,14Z,17Z)-eicosatetraenoyl-CoA [(3R,8Z,11Z,14Z,17Z)-3-hydroxyicosatetraenoyl-CoA(4−)]: CHEBI:76457; formula C41H62N7O18P3S, charge -4; SMILES CC/C=C\C/C=C\C/C=C\C/C=C\CCCC[C@@H](O)CC(=O)SCCNC(=O)CCNC(=O)[C@H](O)C(C)(C)COP(=O)([O-])OP(=O)([O-])OC[C@H]1O[C@@H](n2cnc3c(N)ncnc32)[C@H](O)[C@@H]1OP(=O)([O-])[O-]
- (2E,8Z,11Z,14Z,17Z)-eicosapentaenoyl-CoA [(2E,8Z,11Z,14Z,17Z)-icosapentaenoyl-CoA(4−)]: CHEBI:76458; formula C41H60N7O17P3S, charge -4; SMILES CC/C=C\C/C=C\C/C=C\C/C=C\CCCC/C=C/C(=O)SCCNC(=O)CCNC(=O)[C@H](O)C(C)(C)COP(=O)([O-])OP(=O)([O-])OC[C@H]1O[C@@H](n2cnc3c(N)ncnc32)[C@H](O)[C@@H]1OP(=O)([O-])[O-]
- H2O [water]: CHEBI:15377; formula H2O, charge 0; SMILES O
Reaction SMILES (left to right): CC/C=C\C/C=C\C/C=C\C/C=C\CCCC[C@@H](O)CC(=O)SCCNC(=O)CCNC(=O)[C@H](O)C(C)(C)COP(=O)([O-])OP(=O)([O-])OC[C@H]1O[C@@H](N2C=NC3=C2N=CN=C3N)[C@H](O)[C@@H]1OP(=O)([O-])[O-]>>CC/C=C\C/C=C\C/C=C\C/C=C\CCCC/C=C/C(=O)SCCNC(=O)CCNC(=O)[C@H](O)C(C)(C)COP(=O)([O-])OP(=O)([O-])OC[C@H]1O[C@@H](N2C=NC3=C2N=CN=C3N)[C@H](O)[C@@H]1OP(=O)([O-])[O-].[H]O[H]
Status: approved, chemically balanced.
Gene Ontology function: GO:0080023 (2E)-enoyl-CoA hydratase activity
Specific form of: a long-chain (3R)-hydroxyacyl-CoA = a long-chain (2E)-enoyl-CoA + H2O (RHEA:78931)

Enzymes curated in Swiss-Prot (3 proteins, 3 organisms):
- Homo sapiens (Human): HSD17B4, Peroxisomal multifunctional enzyme type 2 (P51659; physiological direction right-to-left; curator inference; PMID:15060085)
- Mus musculus (Mouse): Hsd17b4, Peroxisomal multifunctional enzyme type 2 (P51660; physiological direction right-to-left; by similarity)
- Rattus norvegicus (Rat): Hsd17b4, Peroxisomal multifunctional enzyme type 2 (P97852; physiological direction right-to-left; by similarity)

Literature: PMID:18554506
